Organism: Homo sapiens

Regulation collected from pathway and interaction resources:
- Signalling regulators without a cited paper, each activates [this gene product]: GAPDH [Wang]
- Signalling regulators without a cited paper, each inhibits [this gene product]: PRDX3 [Wang]
- SP1 (Transcription factor Sp1) induces transcription of [this gene product] [DoRothEA-A, ExTRI, HTRI, HTRIdb, NTNU.Curated, SIGNOR, TRRUST, DoRothEA confidence A; PMID 11259630, 11956220, 12855685, 14697878, 15024015, 15279563, 19401466, 20980443]
- SP3 (Transcription factor Sp3) represses transcription of [this gene product] [DoRothEA-A, ExTRI, GEREDB, HTRI, HTRIdb, NTNU.Curated, SIGNOR, TRRUST, DoRothEA confidence A; PMID 11259630, 11956220, 12855685, 15024015, 15279563]
- KLF11 (Krueppel-like factor 11) induces transcription of [this gene product] [ExTRI, HTRI, HTRIdb, DoRothEA confidence D; PMID 15024015, 22890201]
- SP4 (Transcription factor Sp4) induces transcription of [this gene product] [ExTRI, NTNU.Curated, SIGNOR, TRRUST, DoRothEA confidence D; PMID 11259630, 15279563]
- CDCA7L (Cell division cycle-associated 7-like protein) represses transcription of [this gene product] [TRRUST; PMID 20980443]
- EAPP (E2F-associated phosphoprotein) represses transcription of [this gene product] [TRRUST; PMID 20980443]
- ESRRA (Steroid hormone receptor ERR1) induces transcription of [this gene product] [ExTRI, NTNU.Curated; PMID 16484337]
- KLF10 (Krueppel-like factor 10) induces transcription of [this gene product] [ExTRI, NTNU.Curated; PMID 15024015]
- RARA (Retinoic acid receptor alpha) induces transcription of [this gene product] [DoRothEA-A, ExTRI, HTRI, HTRIdb, NTNU.Curated, TRRUST, DoRothEA confidence A; PMID 19401466]
- RXRA (Retinoic acid receptor RXR-alpha) induces transcription of [this gene product] [ExTRI, NTNU.Curated; PMID 19401466]
- Binding partners, no direction known: [this gene product] [HINT, HPRD; PMID 11753429, 12913124, 15027868, 15710600, 16129825, 16366596, 16605246, 17915852, 18426226, 19053775, 20855894, 21175212, 21978362, 22282722, 24642166, 27977122, 29648817, 31917923, 32459875, 34262643, 35300078, 37250172]

Intercellular roles and location: intracellular, receptor, transmembrane

Target: MAOB
Identifier: P27338
Protein name: Amine oxidase [flavin-containing] B